cdkl5 (ZFIN:ZDB-GENE-081022-110)
Organism: Danio rerio
Type: Gene Ontology causal activity model

Annotated activities:
- cdkl5 has cyclin-dependent protein serine/threonine kinase activity [direct assay: PMID 26927518]
Other statements:
- cdkl5 (located in cytoplasm) [direct assay: PMID 26927518]
- cdkl5 (located in nucleus) [direct assay: PMID 26927518]